Curated chemical-gene interactions, Comparative Toxicogenomics Database
Organism: Rattus norvegicus

The compound results in decreased activity of protein:
- Ucn (PMID 12010772)

Interactions in context:
- the compound inhibits the reaction [CARTPT protein results in increased abundance of Corticosterone] (PMID 15271883)
- the compound inhibits the reaction [CARTPT protein results in increased secretion of POMC protein alternative form] (PMID 15271883)
- the compound inhibits the reaction [Lipopolysaccharides inhibits the reaction [CGB3 protein results in increased abundance of Testosterone]] (PMID 12207160)
- the compound inhibits the reaction [UCN protein inhibits the reaction [CGB3 results in increased abundance of Testosterone]] (PMID 18719027)
- the compound inhibits the reaction [CRH protein results in increased secretion of POMC protein alternative form] (PMID 10447963)
- the compound inhibits the reaction [Ethanol results in decreased secretion of POMC protein alternative form] (PMID 12746300)
- the compound inhibits the reaction [Lipopolysaccharides results in decreased secretion of POMC protein alternative form] (PMID 12746300)
- the compound inhibits the reaction [Lipopolysaccharides results in increased expression of POMC protein alternative form] (PMID 12207160)
- the compound inhibits the reaction [Turpentine results in increased expression of POMC protein alternative form] (PMID 12207160)

Compound: astressin B (MeSH C120841)
